EC 1.1.1.27: L-lactate dehydrogenase (BRENDA) (part 1 of 11)
Reaction: (S)-lactate + NAD+ = pyruvate + NADH + H+
Class: Oxidoreductases > Acting on the CH-OH group of donors > With NAD+ or NADP+ as acceptor
Synonyms: A4-LDH, AdhE, alpha-HBDH, alpha-hydroxybutyrate dehydrogenase, anaerobic lactate dehydrogenase, BbLDH, dehydrogenase, lactate, eLDHA, eLDHB, Epsilon crystallin, epsilon-crystallin, H4-L-lactate dehydrogenase, HBDH, heart LDH, Immunogenic protein p36, L(+)-nLDH, L-(+)-lactate dehydrogenase, L-lactate dehydrogenase, L-lactate dehydrogenase B, L-lactic acid dehydrogenase, L-lactic dehydrogenase, L-LDH, L-Ldh0845, L-nLDH, lactate dehydrogenase, lactate dehydrogenase 5, lactate dehydrogenase A, lactate dehydrogenase B, lactate dehydrogenase NAD-dependent, lactic acid dehydrogenase, lactic dehydrogenase, LctD, LDH, LDH-1, LDH-2, LDH-3, LDH-4, LDH-5, LDH-A, LDH-A4, LDH-m4, LDH1, LDH2, LdhA, LDHB, ldhL, LDHL1, LDHL2, LOX, LutACB, mL-LDH, mLDH, More, muscle LDH, NAD-dependent lactate dehydrogenase, NAD-lactate dehydrogenase, NGO0904, NGO0905, NGO0906, nitric oxideinducible l-lactate dehydrogenase, PfLDH, proteins, specific or class, anoxic stress response, p34, Sa-LDH-1, SMU.1115, SMU_1115, TeLdhL, Tsac_0416
KEGG pathways: Biosynthesis of secondary metabolites; Carbon fixation in photosynthetic organisms; Cysteine and methionine metabolism; Glycine, serine and threonine metabolism; Glycolysis / Gluconeogenesis; Glyoxylate and dicarboxylate metabolism; Histidine metabolism; Methane metabolism; Microbial metabolism in diverse environments; Phenylalanine metabolism; Propanoate metabolism; Pyruvate metabolism; Tropane, piperidine and pyridine alkaloid biosynthesis
MetaCyc pathways: (S)-lactate fermentation to propanoate, acetate and hydrogen; 3-(imidazol-5-yl)lactate salvage; Bifidobacterium shunt; C4 photosynthetic carbon assimilation cycle, NAD-ME type; D-xylose degradation IV; L-alanine degradation II (to D-lactate); L-alanine degradation VI (reductive Stickland reaction); L-arabinose degradation IV; L-histidine degradation IV; L-histidine degradation V; L-phenylalanine degradation IV (mammalian, via side chain); L-phenylalanine degradation VI (reductive Stickland reaction); L-serine biosynthesis II; TCA cycle I (prokaryotic); TCA cycle II (plants and fungi); TCA cycle III (animals); TCA cycle IV (2-oxoglutarate decarboxylase); TCA cycle V (2-oxoglutarate synthase); TCA cycle VIII (Chlamydia); anaerobic energy metabolism (invertebrates, cytosol); formaldehyde assimilation I (serine pathway); gluconeogenesis I; gluconeogenesis III; glyoxylate cycle; heterolactic fermentation; incomplete reductive TCA cycle; malate/L-aspartate shuttle pathway; methylaspartate cycle; mixed acid fermentation; photorespiration I; photorespiration II; photorespiration III; pyruvate fermentation to (R)-lactate; pyruvate fermentation to (S)-lactate; pyruvate fermentation to propanoate I; reductive TCA cycle I; reductive TCA cycle II; superpathway of fermentation (Chlamydomonas reinhardtii); superpathway of glucose and xylose degradation; superpathway of glyoxylate cycle and fatty acid degradation; tropane alkaloids biosynthesis; vancomycin resistance I
BRENDA pathways: C4 and CAM-carbon fixation; L-lactaldehyde degradation; alanine metabolism; citric acid cycle; glycolate and glyoxylate degradation; lactate fermentation; methylaspartate cycle; serine metabolism

Protein in Homo sapiens: studied in [Pettit 1981, LeVan 1991, Chen 2006, Simaga 2008, Pineda 2007, Lemire 2008, Ahmad 2008, Pizzuto 2012, Liu 2021, Yu 2019, Lee 2019]; LDHB (P07195) [Leiblich 2006, Brisson 2016]; several isozymes, overview [Granchi 2010]; LDHA (P00338) [Kolappan 2015, Augoff 2015]; LDHC (P07864) [Talaiezadeh 2015]; LDHA (P00338) (isoform LdhA) [Acharige 2021]
Reaction and mechanism in Homo sapiens: (S)-lactate + NAD+ = pyruvate + NADH + H+ (the enzyme-NADH-pyruvate ternery complex undergoes a rate-limiting conformational change, in which the substrate loop closes to form a desolvated ternary complex in order to bring the catalytic residue Arg109 into the active site, the catalytic residues Arg109, Asp168, and His195 are highly conserved, catalyic mechanism, detailed overview) [Granchi 2010]
Natural substrates and products in Homo sapiens: LDH is essential for continuous glycolysis necessary for accelerated tumor growth and increased LDH activity occurs already in grade 1 EC carcinomas [Simaga 2008]; L-lactate + NAD+ <=> pyruvate + NADH [Pineda 2007]; (S)-lactate + NAD+ <=> pyruvate + NADH + H+ (the astrocytic cell line CCF-STTG1 is able to consume lactate to generate ATP via oxidative phosphorylation, overview) [Lemire 2008]; L-lactate + NAD+ <=> pyruvate + NADH + H+ [Granchi 2010]; (S)-lactate + NAD+ <=> pyruvate + NADH + H+ [Kolappan 2015, Talaiezadeh 2015, Brisson 2016, Augoff 2015]; (S)-lactate + NAD+ <=> pyruvate + NADH + H+ (since the mitochondrial metabolism of (S)-lactate results in synthesis and export of oxaloacetate, malate and citrate into the extramitochondrial phase, an anaplerotic role for the mitochondrial (S)-lactate metabolism is proposed) [Pizzuto 2012]
Substrates and products in Homo sapiens: pyruvate + NADH + H+ -> (S)-lactate + NAD+ [Pettit 1981, LeVan 1991]; L-lactate + NAD+ <=> pyruvate + NADH (LDH binds its substrate via the formation of a LDH/NADH-substrate encounter complex through a select-fit mechanism, whereby only a minority population of LDH/NADH is binding-competent, molecular dynamics calculations to explore the variations in structure accessible to the binary complex and binding-competent structures, active site interactions in the ternary complex, overview) [Pineda 2007]; (S)-lactate + NAD+ <=> pyruvate + NADH + H+ [Lemire 2008, Pizzuto 2012]; pyruvate + NADH + H+ <=> (S)-lactate + NAD+ [Talaiezadeh 2015, Pizzuto 2012]
Cofactors in Homo sapiens: NADH (coenzyme) [Pettit 1981, LeVan 1991]; NAD+ (binding structure, overview) [Granchi 2010]; NADH [Granchi 2010, Kolappan 2015, Talaiezadeh 2015, Brisson 2016, Augoff 2015]; NAD+ [Kolappan 2015, Talaiezadeh 2015, Brisson 2016, Augoff 2015]
Activators (+) in Homo sapiens: direct phosphorylation of LDHA at Y10 and Y83 strongly enhances LDH-5 tetramer formation and cofactor binding, resulting in significantly increased LDH enzymatic activity [Augoff 2015]
Inhibitors (-) in Homo sapiens: pyruvate (above 0.3 mM) [LeVan 1991]; oxamate [Lemire 2008]; (abieta-8,11,13-trien-18-ylamino)(oxo)acetic acid [Granchi 2010]; (benzylamino)(oxo)acetic acid [Granchi 2010]; (heptylamino)(oxo)acetic acid [Granchi 2010]; (hexylamino)(oxo)acetic acid [Granchi 2010]; (nonylamino)(oxo)acetic acid [Granchi 2010]; ([2-cyano-4-[2-([5-hydroxy-2-[(4-methoxybenzyl)carbamoyl]-4-oxo-4H-chromen-8-yl]oxy)ethyl]phenyl]amino)(oxo)acetic acid [Granchi 2010]; ([4-[2-([5-hydroxy-2-[(4-methoxybenzyl)carbamoyl]-4-oxo-4H-chromen-8-yl]oxy)ethyl]-2-methoxyphenyl]amino)(oxo)acetic acid [Granchi 2010]; ([4-[2-([5-hydroxy-2-[(4-methoxybenzyl)carbamoyl]-4-oxo-4H-chromen-8-yl]oxy)ethyl]phenyl]amino)(oxo)acetic acid [Granchi 2010]; 1-[7-[3,4-dihydroxy-2-imino-7-methyl-5-(propan-2-yl)-2H-naphtho[1,8-bc]furan-8-yl]-2,3,8-trihydroxy-6-methyl-4-(propan-2-yl)naphthalen-1-yl]ethanone [Granchi 2010]; 2,3-dihydroxy-4,6,7-trimethylnaphthalene-1-carboxylic acid [Granchi 2010]; 2,3-dihydroxy-4,6-dimethylnaphthalene-1-carboxylic acid [Granchi 2010]; 2,3-dihydroxy-6,7-dimethyl-4-(propan-2-yl)naphthalene-1-carboxylic acid [Granchi 2010]; 2,3-dihydroxy-6,7-dimethyl-4-propylnaphthalene-1-carboxylic acid [Granchi 2010]; 2,3-dihydroxy-6-methyl-4-(propan-2-yl)-7-[4-(trifluoromethyl)benzyl]naphthalene-1-carboxylic acid [Granchi 2010]; 2,3-dihydroxy-6-methyl-4-(propan-2-yl)naphthalene-1-carboxylic acid [Granchi 2010]; 2,3-dihydroxy-6-methyl-4-propylnaphthalene-1-carboxylic acid [Granchi 2010]; 2,3-dihydroxy-6-methyl-7-(2-methylbenzyl)-4-(propan-2-yl)naphthalene-1-carboxylic acid [Granchi 2010]; 2,3-dihydroxy-6-methyl-7-(3-methylbenzyl)-4-(propan-2-yl)naphthalene-1-carboxylic acid [Granchi 2010]; 2,3-dihydroxy-6-methyl-7-(4-methylbenzyl)-4-(propan-2-yl)naphthalene-1-carboxylic acid [Granchi 2010]; 3,5-dihydroxynaphthalene-2-carboxylic acid [Granchi 2010]; 3,7-dihydroxynaphthalene-2-carboxylic acid [Granchi 2010]; 3-(3-nitro-4-pyridyl)pyruvate [Granchi 2010]; 3-hydroxy-2-oxo-1-oxaspiro[4,5]-dec-3-ene [Granchi 2010]; 4,7-dibromo-3-hydroxynaphthalene-2-carboxylic acid [Granchi 2010]; 4-(ethylcarbamoyl)benzoic acid [Granchi 2010]; 6,6'-disulfanediyldipyridine-3-carboxylic acid [Granchi 2010]; 7-(4-chlorobenzyl)-2,3-dihydroxy-6-methyl-4-(propan-2-yl)naphthalene-1-carboxylic acid [Granchi 2010]; 7-benzyl-2,3-dihydroxy-4,6-dimethylnaphthalene-1-carboxylic acid [Granchi 2010]; 7-benzyl-2,3-dihydroxy-6-methyl-4-(propan-2-yl)naphthalene-1-carboxylic acid [Granchi 2010]; 7-benzyl-2,3-dihydroxy-6-methyl-4-propylnaphthalene-1-carboxylic acid [Granchi 2010]
Inhibitors (-) in Homo sapiens: 8'-acetyl-1,1',6,6',7,7'-hexahydroxy-3,3'-dimethyl-5,5'-di(propan-2-yl)-2,2'-binaphthalene-8-carboxylic acid [Granchi 2010]; 8'-acetyl-8-cyano-1',6,6',7,7'-pentahydroxy-3,3'-dimethyl-5,5'-di(propan-2-yl)-2,2'-binaphthalen-1-yl acetate [Granchi 2010]; 8'-acetyl-8-cyano-1',6,6',7,7'-pentahydroxy-3,3'-dimethyl-5,5'-di(propan-2-yl)-2,2'-binaphthalen-1-yl butanoate [Granchi 2010]; 8'-acetyl-8-cyano-1',6,6',7,7'-pentahydroxy-3,3'-dimethyl-5,5'-di(propan-2-yl)-2,2'-binaphthalen-1-yl pentanoate [Granchi 2010]; 8'-acetyl-8-cyano-1',6,6',7,7'-pentahydroxy-3,3'-dimethyl-5,5'-di(propan-2-yl)-2,2'-binaphthalen-1-yl propanoate [Granchi 2010]; 8-(2-[4-[(carboxycarbonyl)amino]-3-methoxyphenyl]ethoxy)-5-hydroxy-4-oxo-4H-chromene-2-carboxylic acid [Granchi 2010]; 8-(phenylamino)naphthalene-1-sulfonic acid [Granchi 2010]; 8-([4-[(carboxycarbonyl)amino]-3-methoxybenzyl]oxy)-5-hydroxy-4-oxo-4H-chromene-2-carboxylic acid [Granchi 2010]; 8-[8-acetyl-1,6,7-trihydroxy-3-methyl-5-(propan-2-yl)naphthalen-2-yl]-3,4-dihydroxy-7-methyl-5-(propan-2-yl)-2H-naphtho[1,8-bc]furan-2-one [Granchi 2010]; amino(oxo)acetic acid [Granchi 2010]; bis(acetatato-kO)(biphenyl-2,2'-diyl-k2C2,C2')copper [Granchi 2010]; bis(acetatato-kO)(biphenyl-2,2'-diyl-k2C2,C2')zinc [Granchi 2010]; ethyl 3-(3-cyano-4-pyridyl)pyruvate [Granchi 2010]; gossypol [Granchi 2010]; naphthalene-2,6-dicarboxylic acid [Granchi 2010]; naphthalene-2,6-disulfonic acid [Granchi 2010]; oxo(pentadecylamino)acetic acid [Granchi 2010]; oxo(phenylamino)acetic acid [Granchi 2010]; oxo[(2-phenylethyl)amino]acetic acid [Granchi 2010]; oxo[(2-phenylpropyl)amino]acetic acid [Granchi 2010]; oxo[(3-phenylpropyl)amino]acetic acid [Granchi 2010]; oxo[(4-phenylbutan-2-yl)amino]acetic acid [Granchi 2010]; oxo[(4-phenylbutyl)amino]acetic acid [Granchi 2010]; oxo[(tetrahydrofuran-2-ylmethyl)amino]acetic acid [Granchi 2010]; oxo[[1-(5,6,7,8-tetrahydronaphthalen-1-yl)ethyl]amino]acetic acid [Granchi 2010]; [(2-ethylphenyl)(phenyl)amino](oxo)acetic acid [Granchi 2010]; [(2-methoxyethyl)amino](oxo)acetic acid [Granchi 2010]; [(3,3-diphenylpropyl)amino](oxo)acetic acid [Granchi 2010]; [(3-methoxypropyl)amino](oxo)acetic acid [Granchi 2010]; [(3-methylbutyl)amino](oxo)acetic acid [Granchi 2010]; [(3-methylphenyl)(phenyl)amino](oxo)acetic acid [Granchi 2010]; [(4-chlorobenzyl)amino](oxo)acetic acid [Granchi 2010]; [(4-methylbenzyl)amino](oxo)acetic acid [Granchi 2010]; [(furan-2-ylmethyl)(methyl)amino](oxo)acetic acid [Granchi 2010]
Inhibitors (-) in Homo sapiens: [(naphthalen-1-ylmethyl)amino](oxo)acetic acid [Granchi 2010]; [benzyl(methyl)amino](oxo)acetic acid [Granchi 2010]; [bis(2-methylpiperidin-1-yl)amino](oxo)acetic acid [Granchi 2010]; [bis(4-benzylpiperazin-1-yl)amino](oxo)acetic acid [Granchi 2010]; [bis(4-benzylpiperidin-1-yl)amino](oxo)acetic acid [Granchi 2010]; [bis(4-phenylpiperazin-1-yl)amino](oxo)acetic acid [Granchi 2010]; [[2-(4-bromophenyl)ethyl]amino](oxo)acetic acid [Granchi 2010]; 3-([3-carbamoyldimethoxypyrimidin-7-(2,4-dimethoxypyrimidin-5-yl)quinolin-4-yl]amino)benzoic acid (enzyme binding structure, overview) [Kolappan 2015]; 3-[7-(2,4-dimethoxypyrimidin-5-yl)-3-sulfamoylquinolin-4-yl]aminobenzoic acid (enzyme binding structure, overview) [Kolappan 2015]; 1-hydroxy-6-phenyl-4-(trifluoromethyl)-1H-indol-2-carboxylic acid (a N-hydroxyindole, NH1-1, and a competitive inhibitor with respect to both NADH and pyruvate) [Augoff 2015]; 3-((3-carbamoyl-7-(3,5-dimethylisoxazol-4-yl)-6-methoxyquinolin-4-yl) amino) benzoic acid (a quinoline-3-sulfonamide, competitive inhibitor with respect to both NADH and pyruvate) [Augoff 2015]; 6-benzyl-3,4-dihydroxy-7-methyl-1-propylnaphthalene-2-carboxylic acid (FX11, a competitive inhibitor with respect to both NADH and pyruvate) [Augoff 2015]; AZ-33 (a malonic derivative, a competitive inhibitor with respect to both NADH and pyruvate) [Augoff 2015]; Chinese gall (ethanol extract of the Chinese gall, commonly named Wu Bei Zi, strongly inhibits the enzyme) [Augoff 2015]; epigallocatechin (the most potent compound with anti-LDH-5 activity under both normoxia and hypoxia conditions) [Augoff 2015]; galloflavin (a blocker of LDH-5-ssDNA interactions, preventing RNA synthesis) [Augoff 2015]; GNE-140 (a piperidine derivative LDH-5 inhibitor) [Augoff 2015]; methyl 1-hydroxy-6-phenyl-4-(trifluoromethyl)-1H-indol-2-carboxylate (a N-hydroxyindole, NH1-2, and a competitive inhibitor with respect to both NADH and pyruvate) [Augoff 2015]; oxamate (an inhibitor of gluconeogenesis, which suppresses cell proliferation through induction of G2/M or G0/G1 cell cycle arrest and promotion of apoptosis) [Augoff 2015]; Spatholobus suberectus extract (the extract has a strong inhibitory effect on LDH-5 expression and activity inboth estrogen-dependent and estrogen-independent human breast cancer cells) [Augoff 2015]
Ki in Homo sapiens: 0.00003 mM for 2,3-dihydroxy-6-methyl-7-(4-methylbenzyl)-4-(propan-2-yl)naphthalene-1-carboxylic acid (LDH-A, pH not specified in the publication, temperature not specified in the publication) [Granchi 2010]; 0.00005 mM for 7-benzyl-2,3-dihydroxy-6-methyl-4-propylnaphthalene-1-carboxylic acid (LDH-A, pH not specified in the publication, temperature not specified in the publication) [Granchi 2010]; 0.0001 mM for 2,3-dihydroxy-6,7-dimethyl-4-propylnaphthalene-1-carboxylic acid (LDH-A, pH not specified in the publication, temperature not specified in the publication) [Granchi 2010]; 0.0002 mM for 7-benzyl-2,3-dihydroxy-6-methyl-4-(propan-2-yl)naphthalene-1-carboxylic acid (LDH-A, pH not specified in the publication, temperature not specified in the publication) [Granchi 2010]; 0.0002 mM for 2,3-dihydroxy-6-methyl-7-(3-methylbenzyl)-4-(propan-2-yl)naphthalene-1-carboxylic acid (LDH-A, pH not specified in the publication, temperature not specified in the publication) [Granchi 2010]; 0.0003 mM for 8'-acetyl-8-cyano-1',6,6',7,7'-pentahydroxy-3,3'-dimethyl-5,5'-di(propan-2-yl)-2,2'-binaphthalen-1-yl pentanoate (pH not specified in the publication, temperature not specified in the publication) [Granchi 2010]; 0.0005 mM for 7-benzyl-2,3-dihydroxy-4,6-dimethylnaphthalene-1-carboxylic acid (LDH-A, pH not specified in the publication, temperature not specified in the publication) [Granchi 2010]; 0.0006 mM for 8'-acetyl-8-cyano-1',6,6',7,7'-pentahydroxy-3,3'-dimethyl-5,5'-di(propan-2-yl)-2,2'-binaphthalen-1-yl butanoate (pH not specified in the publication, temperature not specified in the publication) [Granchi 2010]; 0.0006 mM for 8-[8-acetyl-1,6,7-trihydroxy-3-methyl-5-(propan-2-yl)naphthalen-2-yl]-3,4-dihydroxy-7-methyl-5-(propan-2-yl)-2H-naphtho[1,8-bc]furan-2-one (LDH-A, pH not specified in the publication, temperature not specified in the publication) [Granchi 2010]; 0.0008 mM for 8'-acetyl-8-cyano-1',6,6',7,7'-pentahydroxy-3,3'-dimethyl-5,5'-di(propan-2-yl)-2,2'-binaphthalen-1-yl acetate (pH not specified in the publication, temperature not specified in the publication) [Granchi 2010]; 0.001 mM for 2,3-dihydroxy-6-methyl-4-propylnaphthalene-1-carboxylic acid (LDH-A, pH not specified in the publication, temperature not specified in the publication) [Granchi 2010]; 0.001 mM for 7-(4-chlorobenzyl)-2,3-dihydroxy-6-methyl-4-(propan-2-yl)naphthalene-1-carboxylic acid (LDH-A, pH not specified in the publication, temperature not specified in the publication) [Granchi 2010]
Ki in Homo sapiens: 0.0011 mM for 8'-acetyl-8-cyano-1',6,6',7,7'-pentahydroxy-3,3'-dimethyl-5,5'-di(propan-2-yl)-2,2'-binaphthalen-1-yl propanoate (pH not specified in the publication, temperature not specified in the publication) [Granchi 2010]; 0.0013 mM for 8'-acetyl-1,1',6,6',7,7'-hexahydroxy-3,3'-dimethyl-5,5'-di(propan-2-yl)-2,2'-binaphthalene-8-carboxylic acid (LDH-A, pH not specified in the publication, temperature not specified in the publication) [Granchi 2010]; 0.0014 mM for gossypol (LDH-B, pH not specified in the publication, temperature not specified in the publication) [Granchi 2010]; 0.0019 mM for gossypol (LDH-A, pH not specified in the publication, temperature not specified in the publication) [Granchi 2010]; 0.002 mM for 2,3-dihydroxy-6,7-dimethyl-4-(propan-2-yl)naphthalene-1-carboxylic acid (LDH-A, pH not specified in the publication, temperature not specified in the publication) [Granchi 2010]; 0.0025 mM for 1-[7-[3,4-dihydroxy-2-imino-7-methyl-5-(propan-2-yl)-2H-naphtho[1,8-bc]furan-8-yl]-2,3,8-trihydroxy-6-methyl-4-(propan-2-yl)naphthalen-1-yl]ethanone (LDH-A, pH not specified in the publication, temperature not specified in the publication) [Granchi 2010]; 0.003 mM for 2,3-dihydroxy-6-methyl-4-(propan-2-yl)naphthalene-1-carboxylic acid (LDH-A, pH not specified in the publication, temperature not specified in the publication) [Granchi 2010]; 0.003 mM for 2,3-dihydroxy-6-methyl-7-(2-methylbenzyl)-4-(propan-2-yl)naphthalene-1-carboxylic acid (LDH-A, pH not specified in the publication, temperature not specified in the publication) [Granchi 2010]; 0.004 mM for 2,3-dihydroxy-4,6,7-trimethylnaphthalene-1-carboxylic acid (LDH-A, pH not specified in the publication, temperature not specified in the publication) [Granchi 2010]; 0.0042 mM for gossypol (LDH-C, pH not specified in the publication, temperature not specified in the publication) [Granchi 2010]; 0.013 mM for 2,3-dihydroxy-6-methyl-4-(propan-2-yl)-7-[4-(trifluoromethyl)benzyl]naphthalene-1-carboxylic acid (LDH-A, pH not specified in the publication, temperature not specified in the publication) [Granchi 2010]; 0.034 mM for 2,3-dihydroxy-4,6-dimethylnaphthalene-1-carboxylic acid (LDH-A, pH not specified in the publication, temperature not specified in the publication) [Granchi 2010]; 0.4 mM for (benzylamino)(oxo)acetic acid (LDH-A, pH not specified in the publication, temperature not specified in the publication) [Granchi 2010]; 0.8 mM for oxo[(4-phenylbutan-2-yl)amino]acetic acid (LDH-A, pH not specified in the publication, temperature not specified in the publication) [Granchi 2010]
Ki in Homo sapiens: 0.9 mM for oxo[(3-phenylpropyl)amino]acetic acid (LDH-A, pH not specified in the publication, temperature not specified in the publication) [Granchi 2010]; 1 mM for [(4-chlorobenzyl)amino](oxo)acetic acid (LDH-A, pH not specified in the publication, temperature not specified in the publication) [Granchi 2010]; 2 mM for oxo[(4-phenylbutyl)amino]acetic acid (LDH-A, pH not specified in the publication, temperature not specified in the publication) [Granchi 2010]; 2 mM for [(4-methylbenzyl)amino](oxo)acetic acid (LDH-A, pH not specified in the publication, temperature not specified in the publication) [Granchi 2010]; 7 mM for oxo[(2-phenylethyl)amino]acetic acid (LDH-A, pH not specified in the publication, temperature not specified in the publication) [Granchi 2010]; 10 mM for oxo(phenylamino)acetic acid (above, LDH-A, pH not specified in the publication, temperature not specified in the publication) [Granchi 2010]; 10 mM for oxo[(2-phenylpropyl)amino]acetic acid (above, LDH-A, pH not specified in the publication, temperature not specified in the publication) [Granchi 2010]; 0.00059 mM for 3-[7-(2,4-dimethoxypyrimidin-5-yl)-3-sulfamoylquinolin-4-yl]aminobenzoic acid (pH 7.5, 37°C, recombinant His-tagged enzyme, pyruvate reduction, competitive versus NADH) [Kolappan 2015]; 0.00252 mM for 3-[7-(2,4-dimethoxypyrimidin-5-yl)-3-sulfamoylquinolin-4-yl]aminobenzoic acid (pH 7.5, 37°C, recombinant His-tagged enzyme, pyruvate reduction, noncompetitive versus pyruvate) [Kolappan 2015]
IC50 in Homo sapiens: 1.1 mM for 8-(phenylamino)naphthalene-1-sulfonic acid (pH not specified in the publication, temperature not specified in the publication) [Granchi 2010]; 1.4 mM for naphthalene-2,6-dicarboxylic acid (pH not specified in the publication, temperature not specified in the publication) [Granchi 2010]; 4.6 mM for 6,6'-disulfanediyldipyridine-3-carboxylic acid (pH not specified in the publication, temperature not specified in the publication) [Granchi 2010]; 5 mM for 3,7-dihydroxynaphthalene-2-carboxylic acid (pH not specified in the publication, temperature not specified in the publication) [Granchi 2010]; 5.9 mM for 4,7-dibromo-3-hydroxynaphthalene-2-carboxylic acid (pH not specified in the publication, temperature not specified in the publication) [Granchi 2010]; 9.8 mM for naphthalene-2,6-disulfonic acid (pH not specified in the publication, temperature not specified in the publication) [Granchi 2010]; 150 mM for 3,5-dihydroxynaphthalene-2-carboxylic acid (pH not specified in the publication, temperature not specified in the publication) [Granchi 2010]; 0.000039 mM for 3-[7-(2,4-dimethoxypyrimidin-5-yl)-3-sulfamoylquinolin-4-yl]aminobenzoic acid (pH 7.5, 37°C, recombinant His-tagged enzyme, L-lactate oxidation) [Kolappan 2015]; 0.00051 mM for 3-([3-carbamoyldimethoxypyrimidin-7-(2,4-dimethoxypyrimidin-5-yl)quinolin-4-yl]amino)benzoic acid (pH 7.5, 37°C, recombinant His-tagged enzyme, L-lactate oxidation) [Kolappan 2015]; 0.0022 mM for 3-[7-(2,4-dimethoxypyrimidin-5-yl)-3-sulfamoylquinolin-4-yl]aminobenzoic acid (pH 7.5, 37°C, recombinant His-tagged enzyme, pyruvate reduction) [Kolappan 2015]; 0.0144 mM for 3-([3-carbamoyldimethoxypyrimidin-7-(2,4-dimethoxypyrimidin-5-yl)quinolin-4-yl]amino)benzoic acid (pH 7.5, 37°C, recombinant His-tagged enzyme, pyruvate reduction) [Kolappan 2015]
KM in Homo sapiens: 0.398 mM for pyruvate [Pettit 1981]; 0.03 mM for pyruvate [LeVan 1991]; LDH has different kinetic characteristics in breast tumors compared to normal breast tissues. Tumor LDH affinity in the pyruvate reduction reaction is the same as for normal LDH but Vmax of cancerous LDH is higher relative to normal LDH. In the lactate oxidation reaction, affinity of tumor LDH for lactate and NAD+ is lower than for normal LDH, also the enzyme efficiency for lactate and NAD+ is higher in normal samples. The activation energy for the pyruvate reduction reaction is higher in cancerous tissues. The enzyme in forward reaction in both tissues displays sigmoidal kinetics with respect to pyruvate and NADH [Talaiezadeh 2015]; 0.5 mM for NAD+ (pH 8.0, temperature not specified in the publication, healthy breast tissue enzyme) [Talaiezadeh 2015]; 0.99 mM for NAD+ (pH 8.0, temperature not specified in the publication, breast cancer tissue enzyme) [Talaiezadeh 2015]; 10.73 mM for (S)-lactate (pH 8.0, temperature not specified in the publication, healthy breast tissue enzyme) [Talaiezadeh 2015]; 21.78 mM for (S)-lactate (pH 8.0, temperature not specified in the publication, breast cancer tissue enzyme) [Talaiezadeh 2015]; Km values for pyruvate, NADH, (S)-lactate and NAD+ are measured in the solubilized mirochondrial Hep G2 fractions. They differ from the values measured in the cytosolic fractions [Pizzuto 2012]
Specific activity in Homo sapiens: 458.5 µmol/min/mg [Pettit 1981]; 106 µmol/min/mg [LeVan 1991]; 0.6 µmol/min/mg (lactate oxidation, pH 8.0, 25°C, healthy breast tissue) [Talaiezadeh 2015]; 0.63 µmol/min/mg (lactate oxidation, pH 8.0, 25°C, breast cancer tissue) [Talaiezadeh 2015]; 1.237 µmol/min/mg (NAD+ reduction, pH 8.0, 25°C, healthy breast tissue) [Talaiezadeh 2015]; 1.282 µmol/min/mg (NAD+ reduction, pH 8.0, 25°C, breast cancer tissue) [Talaiezadeh 2015]; 1.37 µmol/min/mg (NADH oxidation, pH 8.0, 25°C, healthy breast tissue) [Talaiezadeh 2015]; 1.747 µmol/min/mg (pyruvate reduction, pH 8.0, 25°C, healthy breast tissue) [Talaiezadeh 2015]; 2.788 µmol/min/mg (NADH oxidation, pH 8.0, 25°C, breast cancer tissue) [Talaiezadeh 2015]; 4.034 µmol/min/mg (pyruvate reduction, pH 8.0, 25°C, breast cancer tissue) [Talaiezadeh 2015]
Function in Homo sapiens: metabolism (LDH plays a central role in several metabolic pathways, e.g. in energy production in glycolysis, in gluconeogenesis. Glycolytic process, overview) [Granchi 2010]; the enzyme is involved in development of cancer, especially of hypoxic cancer cells, since the cancer cells relay on LDH-A for the energy supply. The glycolytic phenotype is responsible for the tumorigenicity of hypoxic cells [Granchi 2010]; physiological function (LDH-A deficiency causes myoglobinuria) [Granchi 2010]; physiological function (lactate dehydrogenase (LDH) is a critical enzyme during aerobic glycolysis as it is typically responsible for the production of lactate and regeneration of NAD+, which allows for the continued functioning of glycolysis even in the absence of oxygen. LDH is the final enzyme in glycolysis pathway that catalyzes interconversion of pyruvate and lactate and it also regenerates NAD+, which is necessary for continued high glycolysis rate in cancer cells) [Talaiezadeh 2015]; malfunction (silencing LDHB selectively inhibits the proliferation of both oxidative and glycolytic cancer cells over normal cells, targeting LDHB selectively blocks autophagy in oxidative and glycolytic cancer cells, but siLDHB does not affect the subcellular distribution pattern of lysosomes and their distance to the cell nucleus. siLDHB induces lysosomal inhibition in oxidative cancer cells. Overexpression of LDHB decreases the number of acidic vesicles per cell. LDHB overexpression increases mature autolysosome formation and intracellular proteolysis in SiHa and in HeLa cells. LDHB reaction substrate lactate and product pyruvate do not metabolically restore autophagy and intracellular proteolysis in LDHB-depleted SiHa cells, but LDHB-depleted cells switch to a glycolytic metabolism) [Brisson 2016]; physiological function (lactate dehydrogenase B (LDHB), catalyzing the conversion of lactate and NAD+ to pyruvate, NADH and H+, controls lysosomal acidification, vesicle maturation, and intracellular proteolysis. LDHB activity is necessary for basal autophagy and cancer cell proliferation not only in oxidative cancer cells but also in glycolytic cancer cells. Lactate supports lysosomal acidification and autophagy in cancer. Lactate oxidation by LDHB yields protons that fuel lysosomal V-ATPase. LDHB is critical for lysosomal activity and autophagy in cancer cells. LDHB controls early tumor progression and the number of cancer cells, and negatively affects patient survival. Lactate promotes LDHB-dependent autophagy in oxidative cancer cells) [Brisson 2016]
Function in Homo sapiens: malfunction (LDH-5 inhibitors decrease mitochondrial membrane potential and elevate intracellular oxidative stress that diminishes the ability of cells to proliferate, reduces their metastatic potential, and increases sensitivity to chemotherapeutic drugs. Inhibitors can also act as a blocker of the LDH-5ssDNA interactions to prevent RNA synthesis. miR-34a is a direct repressor of LDHA gene expression. Inhibiting LDHA expression may reduce the invasive and metastatic potential of cancer cells by decreasing their proliferation ability and reversing their resistance to chemotherapy. Enzyme inhibitors NHI-1 and -2 used together with gemcitabine enhance the antiproliferative and anti-invasive activities of the chemotherapeutic drug, under both normoxia and hypoxia, in pancreatic ductal adenocarcinoma (PDAC) cell lines. Inhibitor NIH-2, combined with the redox-dependent bioreductive anticancer prodrug EO9, synergistically induces p53-positive cancer cell death) [Augoff 2015]; metabolism (lactate dehydrogenase-5 (LDH-5) is a central player in theWarburg effect which catalyzes the formation of lactate in the final step of the glycolytic pathway) [Augoff 2015]; physiological function (lactate dehydrogenase 5 (LDH-5) catalyzes the reduction of pyruvate by NADH to form lactate, thus determining the availability of NAD+ to maintain the continuity of glycolysis.Direct phosphorylation of LDHA at Y10 and Y83 strongly enhances LDH-5 tetramer formation and cofactor binding, resulting in significantly increased LDH enzymatic activity and promoting cancer cell metabolism and tumor growth. LDH-5 tyrosine phosphorylation might be an extra regulatory mechanism underlying the Warburg effect and lactate production. LDHA tyrosine phosphorylation decides about the translocation of LDH-5 to the nucleus, where it acts as a single-stranded DNA-binding protein, stimulating transcription and/or DNA replication. LDH-5 plays a crucial role in tumor maintenance and elevated LDHA gene expression characterizes many human tumors) [Augoff 2015]; metabolism (since the mitochondrial metabolism of (S)-lactate results in synthesis and export of oxaloacetate, malate and citrate into the extramitochondrial phase, an anaplerotic role for the mitochondrial (S)-lactate metabolism is proposed) [Pizzuto 2012]; metabolism (L-lactate dehydrogenase (LDHA) is a substrate of protein tyrosine phosphatase PTP1B. LDHA enrichment ias significantly lower in PTP1B knockdown cell lysate compared to untreated and scrambled siRNA controls) [Acharige 2021]
Expression in Homo sapiens: down-regulated (Spatholobus suberectus extract has a strong inhibitory effect on LDH-5 expression and activity inboth estrogen-dependent and estrogen-independent human breast cancer cells. Follicle-stimulating hormone, insulin, insulin-like growth factor 1, epidermal growth factor, and tumor necrosis factor alpha, are factors able to affect LDHA gene transcription through relevant intracellular signal transduction systems, including protein kinase A and C signaling pathways) [Augoff 2015]
Localisation in Homo sapiens: mitochondrion [Lemire 2008]; cytoplasm [Brisson 2016, Augoff 2015]; the subcellular localization of LDH-5 appears to be dependent on the phosphorylation state of Y238 [Augoff 2015]; nucleus [Augoff 2015]; mitochondrion (L-lactate dehydrogenase is restricted to the inner mitochondrial compartments) [Pizzuto 2012]
Source tissue in Homo sapiens: liver [Pettit 1981, Granchi 2010, Yu 2019]; testis [LeVan 1991]; blood serum (the level of L-lactate dehydrogenase B are specifically increased in non-small cell lung cancer) [Chen 2006]; NCI-H226 cell (primary non-small cell lung cancer cell line) [Chen 2006]; NCI-H226Br cell (brain metastatic subline of NCI-H226. L-lactate dehydrogenase B is significantly up-regulated in the conditional medium of NCI-H226Br cells) [Chen 2006]; DU-145 cell (lactate dehydrogenase-B is silenced by promoter hypermethylation in human prostate cancer) [Leiblich 2006]; LNCaP cell (lactate dehydrogenase-B is silenced by promoter hypermethylation in human prostate cancer) [Leiblich 2006]; PC-3 cell (lactate dehydrogenase-B is silenced by promoter hypermethylation in human prostate cancer) [Leiblich 2006]; prostate cancer cell (lactate dehydrogenase-B is silenced by promoter hypermethylation in human prostate cancer) [Leiblich 2006]; carcinoma cell (endometrial and ovarian) [Simaga 2008]; endometrium [Simaga 2008]; tissue-specific expression analysis, overview [Simaga 2008]; ovary [Simaga 2008]; uterus [Simaga 2008]; astrocytoma cell [Lemire 2008]; brain [Lemire 2008]; CCF-STTG1 cell [Lemire 2008]; heart (in patients with tubercular pyothorax, decrease in heart specific aerobic LDH-1 (6fold), LDH-2 (2fold) and LDH-3 (1.5fold)) [Ahmad 2008]; muscle (significant rise in the level of muscle specific anaerobic LDH-5 and LDH-4 in patients with tubercular pyothorax) [Ahmad 2008]; pleural fluid (patients with tubercular pyothorax show highest levels in LDH-5 followed by LDH-4, LDH-3, LDH-2 and LDH-1) [Ahmad 2008]; serum (patients with tubercular pyothorax show highest levels in LDH-5 followed by LDH-4, LDH-2, LDH-3 and LDH-1. In LDH-5 and LDH-4 nearly 4- and 5folds increase in patients) [Ahmad 2008]; homo- and heterotetrameric isozymes with tissue-specific expression [Granchi 2010]; skeletal muscle [Granchi 2010]; breast (normal and malignant human breast tissues) [Talaiezadeh 2015]; breast cancer cell (normal and malignant human breast tissues. The enzyme is highly expressed in breast) [Talaiezadeh 2015]; cervix adenocarcinoma cell [Brisson 2016]; colon carcinoma cell [Brisson 2016]; glioblastoma cell [Brisson 2016]; HCT-116 cell [Brisson 2016]; HeLa cell [Brisson 2016]; MCF-7 cell [Brisson 2016]; ovarian carcinoma cell [Brisson 2016]; SiHa cell [Brisson 2016]; SKOV-3 cell [Brisson 2016]; T-98G cell [Brisson 2016]; U-373 cell [Brisson 2016]; WiDr cell [Brisson 2016]
Source tissue in Homo sapiens: breast [Augoff 2015]; breast cancer cell [Augoff 2015]; hepatocellular carcinoma cell [Augoff 2015]; lymphoma cell [Augoff 2015]; serum LDH is commonly increases in patients with hematopoietic malignancies, such as Hodgkin's lymphoma, non-Hodgkin's lymphoma, or multiplemyeloma [Augoff 2015]; pancreas [Augoff 2015]; pancreatic cancer cell [Augoff 2015]; Hep-G2 cell [Pizzuto 2012]; HEK-293 cell [Acharige 2021]
Post-translational modification in Homo sapiens: acylation (lysine acetylation appears as a specific modification of LDH-5. It is involved in the control of its activity. Acetylation at Y5 decreases the LDHA protein level and inhibits LDH-5 activity. Lysine-5 acetylation reduces and be accompanied with increased LDHA protein levels in both early and late stages of pancreatic cancers. Acetylated LDHA can be recognized by a cytosolic chaperone and it is easily degraded by lysosomal proteolysis) [Augoff 2015]; phosphoprotein (LDH-5 can serve as a substrate of the oncogenic viral Src (v-Src) tyrosine kinase and the oncogenic receptor tyrosine kinase FGFR1. Direct phosphorylation of LDHA at Y10 and Y83 strongly enhances LDH-5 tetramer formation and cofactor binding, resulting in significantly increased LDH enzymatic activity. LDHA tyrosine phosphorylation also decides about the translocation of LDH-5 to the nucleus) [Augoff 2015]; phosphoprotein (L-lactate dehydrogenase (LDHA) is a substrate of protein tyrosine phosphatase PTP1B) [Acharige 2021]
Variants in Homo sapiens: knockdown of LDH-A by shRNA [Granchi 2010]; silencing of LDHB with a small interfering RNA (siRNA) (siLDHB-2) decreasing cell number in all the cancer cell lines investigated [Brisson 2016]

References:
[Pettit 1981] Pettit, S.M.; Nealon, D.A.; Henderson, A.R. Purification of lactate dehydrogenase isoenzyme-5 from human liver (1981), Clin. Chem., 27, 88-93.
[LeVan 1991] LeVan, K.M.; Goldberg, E. Properties of human testis-specific lactate dehydrogenase expressed from Escherichia coli (1991), Biochem. J., 273, 587-592.
[Chen 2006] Chen, Y.; Zhang, H.; Xu, A.; Li, N.; Liu, J.; Liu, C.; Lv, D.; Wu, S.; Huang, L.; Yang, S.; He, D.; Xiao, X. Elevation of serum L-lactate dehydrogenase B correlated with the clinical stage of lung cancer (2006), Lung Cancer, 54, 95-102.
[Leiblich 2006] Leiblich, A.; Cross, S.S.; Catto, J.W.; Phillips, J.T.; Leung, H.Y.; Hamdy, F.C.; Rehman, I. Lactate dehydrogenase-B is silenced by promoter hypermethylation in human prostate cancer (2006), Oncogene, 25, 2953-2960.
[Simaga 2008] Simaga, S.; Abramic, M.; Osmak, M.; Babic, D.; Ilic-Forko, J. Total tissue lactate dehydrogenase activity in endometrial carcinoma (2008), Int. J. Gynecol. Cancer, 18, 1272-1278.
[Pineda 2007] Pineda, J.R.; Callender, R.; Schwartz, S.D. Ligand binding and protein dynamics in lactate dehydrogenase (2007), Biophys. J., 93, 1474-1483.
[Lemire 2008] Lemire, J.; Mailloux, R.J.; Appanna, V.D. Mitochondrial lactate dehydrogenase is involved in oxidative-energy metabolism in human astrocytoma cells (CCF-STTG1) (2008), PLoS ONE, 3, e1550.
[Ahmad 2008] Ahmad, R.; Alam, M.; Siddiqui, M.; Hasnain, A. Adjustments of serum lactate dehydrogenase isoenzymes and their significance in monitoring the treatment in patients with tubercular pyothorax (2008), Indian J. Clin. Biochem., 23, 181-185.
[Granchi 2010] Granchi, C.; Bertini, S.; Macchia, M.; Minutolo, F. Inhibitors of lactate dehydrogenase isoforms and their therapeutic potentials (2010), Curr. Med. Chem., 17, 672-697.
[Kolappan 2015] Kolappan, S.; Shen, D.L.; Mosi, R.; Sun, J.; McEachern, E.J.; Vocadlo, D.J.; Craig, L. Structures of lactate dehydrogenase A (LDHA) in apo, ternary and inhibitor-bound forms (2015), Acta Crystallogr. Sect. D, 71, 185-195.
[Talaiezadeh 2015] Talaiezadeh, A.; Shahriari, A.; Tabandeh, M.R.; Fathizadeh, P.; Mansouri, S. Kinetic characterization of lactate dehydrogenase in normal and malignant human breast tissues (2015), Cancer Cell Int., 15, 19.
[Brisson 2016] Brisson, L.; Banski, P.; Sboarina, M.; Dethier, C.; Danhier, P.; Fontenille, M.J.; Van Hee, V.F.; Vazeille, T.; Tardy, M.; Falces, J.; Bouzin, C.; Porporato, P.E.; Frederick, R.; Michiels, C.; Copetti, T.; Sonveaux, P. Lactate dehydrogenase B controls lysosome activity and autophagy in cancer (2016), Cancer Cell, 30, 418-431.
[Augoff 2015] Augoff, K.; Hryniewicz-Jankowska, A.; Tabola, R. Lactate dehydrogenase 5: an old friend and a new hope in the war on cancer (2015), Cancer Lett., 358, 1-7.
[Pizzuto 2012] Pizzuto, R.; Paventi, G.; Porcile, C.; Sarnataro, D.; Daniele, A.; Passarella, S. L-Lactate metabolism in HEP G2 cell mitochondria due to the L-lactate dehydrogenase determines the occurrence of the lactate/pyruvate shuttle and the appearance of oxaloacetate, malate and citrate outside mitochondria (2012), Biochim. Biophys. Acta, 1817, 1679-1690 .
[Acharige 2021] Acharige, N.P.N.; Pflum, M.K.H. L-lactate dehydrogenase identified as a protein tyrosine phosphatase 1B substrate by using K-BIPS (2021), ChemBioChem, 22, 186-192 .
[Liu 2021] Liu, Z.; Li, J.; Li, M.; Chen, S.; Gao, R.; Zeng, G.; Chen, D.; Wang, S.; Li, Q.; Hu, D.; Zeng, W.; Guo, L.; Wu, X. Elevated alpha-hydroxybutyrate dehydrogenase as an independent prognostic factor for mortality in hospitalized patients with COVID-19 (2021), ESC Heart Fail., 8, 644-651 .
[Yu 2019] Yu, H.; Han, H.; Li, J.; Li, D.; Jiang, L. Alpha-hydroxybutyrate dehydrogenase as a biomarker for predicting systemic lupus erythematosus with liver injury (2019), Int. Immunopharmacol., 77, 105922 .
[Lee 2019] Lee, S.; Koppensteiner, R.; Kopp, C.W.; Gremmel, T. alpha-Hydroxybutyrate dehydrogenase is associated with atherothrombotic events following infrainguinal angioplasty and stenting (2019), Sci. Rep., 9, 18200 .